Pathway figure: Extrinsic coagulation pathway
Paper: Rivaroxaban compared to no treatment in ER-negative stage I–III early breast cancer patients (the TIP Trial): study protocol for a phase II preoperative window-of-opportunity study design randomised controlled trial. John Castle, et al. Trials. 2020;21:749. PMC7534806, F1

Caption: The extrinsic coagulation pathway. Tissue Factor (TF), the main initiator of the coagulation cascade, complexes with Factor VIIa to activate Factor X, and in turn converts prothrombin (PT) to thrombin (Th) and ultimately fibrinogen to fibrin, with subsequent clot formation. FXa is inhibited by the direct oral anticoagulant Rivaroxaban. Thrombin also binds to protease-activated receptor 1 (PAR-1), and the TF/FVIIa/Xa complex to PAR-2. In cancer cells, this is proposed to result in pro-angiogenic, pro-proliferative and pro-invasive gene expression resulting in increased metastases. Figure created with BioRender.com []. Abbreviations: TF, Tissue Factor; FVIIa, activated Factor VII; FX, Factor X; FXa, activated Factor X; PT, prothrombin; Th, thrombin; PAR, protease-activated receptor
